# Inositol phosphate metabolism
KEGG reference pathway map00562
Class: Metabolism > Carbohydrate metabolism

Inositol phosphate metabolism, PI=> PIP2 => Ins(1,4,5)P3 => Ins(1,3,4,5)P4 (module M00130):
(1) 1-Phosphatidyl-D-myo-inositol => 1-Phosphatidyl-1D-myo-inositol 4-phosphate. Reaction R03361: ATP + 1-Phosphatidyl-D-myo-inositol <=> ADP + 1-Phosphatidyl-1D-myo-inositol 4-phosphate [EC 2.7.1.67]. Catalysed by phosphatidylinositol 4-kinase A (PI4KA, K00888); phosphatidylinositol 4-kinase type 2 (PI4K2, K13711); phosphatidylinositol 4-kinase B (PI4KB, K19801). Genes: human PI4KA, PI4KB, PI4K2B, PI4K2A; budding yeast STT4, LSB6, PIK1; Arabidopsis ATPI4K_ALPHA, AT1G51040, PI-4KBETA2, PI-4KBETA1.
(2) 1-Phosphatidyl-1D-myo-inositol 4-phosphate => 1-Phosphatidyl-D-myo-inositol 4,5-bisphosphate. Reaction R03469: ATP + 1-Phosphatidyl-1D-myo-inositol 4-phosphate <=> ADP + 1-Phosphatidyl-D-myo-inositol 4,5-bisphosphate [EC 2.7.1.68]. Catalysed by 1-phosphatidylinositol-4-phosphate 5-kinase (PIP5K, K00889); phosphatidylinositol-4-phosphate 5-kinase-like protein 1 (PIP5KL1, K13712). Genes: human PIP5K1C, PIP5K1A, PIP5K1B, PIP5KL1; budding yeast MSS4; Arabidopsis PIPK11, AT1G10900, PIP5K1, AT1G60890, PIP5K2, PIP5K3, PIP5K5, PIP5K6, PIP5K9, PIP5K4, PIPK10.
(3) 1-Phosphatidyl-D-myo-inositol 4,5-bisphosphate => D-myo-Inositol 1,4,5-trisphosphate. Reaction R03435: 1-Phosphatidyl-D-myo-inositol 4,5-bisphosphate + H2O <=> D-myo-Inositol 1,4,5-trisphosphate + 1,2-Diacyl-sn-glycerol [EC 3.1.4.11]. Catalysed by phosphatidylinositol phospholipase C, gamma-1 (PLCG1, K01116); phosphatidylinositol phospholipase C, delta (PLCD, K05857); phosphatidylinositol phospholipase C, beta (PLCB, K05858); phosphatidylinositol phospholipase C, gamma-2 (PLCG2, K05859); phosphatidylinositol phospholipase C, epsilon (PLCE, K05860); phosphatidylinositol phospholipase C, zeta (PLCZ, K05861); phosphatidylinositol phospholipase C, eta (PLCH, K19006). Genes: human PLCG1, PLCD3, PLCD1, PLCD4, PLCB1, PLCB2, PLCB3, PLCB4, PLCG2, PLCE1, PLCZ1, PLCH1, PLCH2; budding yeast PLC1; Arabidopsis AT2G40116, PLC2, PLC9, PLC8, AT3G55940, PLC1, PLC5, PLC4.
(4) D-myo-Inositol 1,4,5-trisphosphate => 1D-myo-Inositol 1,3,4,5-tetrakisphosphate. Reaction R03433: ATP + D-myo-Inositol 1,4,5-trisphosphate <=> ADP + 1D-myo-Inositol 1,3,4,5-tetrakisphosphate [EC 2.7.1.127]. Catalysed by 1D-myo-inositol-triphosphate 3-kinase (ITPK, K00911). Genes: human ITPKA, ITPKB, ITPKC.

Inositol phosphate metabolism, Ins(1,3,4,5)P4 => Ins(1,3,4)P3 => myo-inositol (module M00131):
(1) 1D-myo-Inositol 1,3,4,5-tetrakisphosphate => 1D-myo-Inositol 1,3,4-trisphosphate. Reaction R03430: 1D-myo-Inositol 1,3,4,5-tetrakisphosphate + H2O <=> 1D-myo-Inositol 1,3,4-trisphosphate + Orthophosphate [EC 3.1.3.56]. Catalysed by inositol polyphosphate 5-phosphatase INPP5A (INPP5A, K01106); type I inositol polyphosphate 5-phosphatase IP5P1/2 (IP5P1_2, K24221); inositol polyphosphate 5-phosphatase INPP5J/K (INPP5J_K, K24222). Genes: human INPP5J, INPP5A, INPP5K; Arabidopsis IP5PI, IP5PII.
(2) 1D-myo-Inositol 1,3,4-trisphosphate => D-myo-Inositol 3,4-bisphosphate. Reaction R03427: 1D-myo-Inositol 1,3,4-trisphosphate + H2O <=> D-myo-Inositol 3,4-bisphosphate + Orthophosphate [EC 3.1.3.57]. Catalysed by inositol polyphosphate 1-phosphatase (INPP1, K01107); 3'(2'), 5'-bisphosphate nucleotidase / inositol polyphosphate 1-phosphatase (SAL, K15422). Genes: human INPP1; Arabidopsis AT5G09290, SAL1, AT5G63990, SAL2.
(3) D-myo-Inositol 3,4-bisphosphate => 1D-myo-Inositol 3-phosphate. Reaction R04372: D-myo-Inositol 3,4-bisphosphate + H2O <=> 1D-myo-Inositol 3-phosphate + Orthophosphate [EC 3.1.3.66]. Catalysed by inositol polyphosphate-4-phosphatase (INPP4, K01109). Genes: human INPP4A, INPP4B.
(4) 1D-myo-Inositol 3-phosphate => myo-Inositol. Reaction R01187: 1D-myo-Inositol 3-phosphate + H2O <=> myo-Inositol + Orthophosphate [EC 3.1.3.25]. Catalysed by myo-inositol-1(or 4)-monophosphatase (IMPA, suhB, K01092); inositol-phosphate phosphatase / L-galactose 1-phosphate phosphatase (VTC4, K10047); inositol-phosphate phosphatase / L-galactose 1-phosphate phosphatase / histidinol-phosphatase (IMPL2, K18649). Genes: human IMPA1, IMPA2; budding yeast INM2, INM1; Arabidopsis IMPL1, VTC4, IMPL2; E. coli suhB.

Inositol phosphate metabolism, Ins(1,3,4)P3 => phytate (module M00132):
(1) 1D-myo-Inositol 1,3,4-trisphosphate => 1D-myo-Inositol 1,3,4,6-tetrakisphosphate. Reaction R03429: ATP + 1D-myo-Inositol 1,3,4-trisphosphate <=> ADP + 1D-myo-Inositol 1,3,4,6-tetrakisphosphate [EC 2.7.1.159]. Catalysed by inositol-1,3,4-trisphosphate 5/6-kinase / inositol-tetrakisphosphate 1-kinase (ITPK1, K00913); inositol-1,3,4-trisphosphate 5/6-kinase (ITPK4, K01765). Genes: human ITPK1; Arabidopsis AT4G08170, AT4G33770, ITPK1, ITPK4.
(2) 1D-myo-Inositol 1,3,4,6-tetrakisphosphate => 1D-myo-Inositol 1,3,4,5,6-pentakisphosphate. Reaction R03478: ATP + 1D-myo-Inositol 1,3,4,6-tetrakisphosphate <=> ADP + 1D-myo-Inositol 1,3,4,5,6-pentakisphosphate [EC 2.7.1.140]. Catalysed by inositol-polyphosphate multikinase (IPMK, IPK2, K00915). Genes: human IPMK; budding yeast ARG82; Arabidopsis IPK2a, IPK2BETA.
(3) 1D-myo-Inositol 1,3,4,5,6-pentakisphosphate => Phytic acid. Reaction R05202: Phytic acid + ADP <=> 1D-myo-Inositol 1,3,4,5,6-pentakisphosphate + ATP [EC 2.7.1.158]. Catalysed by inositol-pentakisphosphate 2-kinase (IPPK, K10572); inositol-pentakisphosphate 2-kinase (IPK1, K19786). Genes: human IPPK; budding yeast IPK1; Arabidopsis AT1G22100, AT1G58643, AT1G58936, AT1G59312, IPK1.

Further reactions:
1-Phosphatidyl-D-myo-inositol => Inositol 1-phosphate. Reaction R03332: 1-Phosphatidyl-D-myo-inositol + H2O <=> Inositol 1-phosphate + 1,2-Diacyl-sn-glycerol [EC 3.1.4.11, 3.1.4.3, 4.6.1.13]. Catalysed by phospholipase C (plc, K01114); phosphatidylinositol phospholipase C, gamma-1 (PLCG1, K01116); 1-phosphatidylinositol phosphodiesterase (plc, K01771); phosphatidylinositol phospholipase C, delta (PLCD, K05857); phosphatidylinositol phospholipase C, beta (PLCB, K05858); phosphatidylinositol phospholipase C, gamma-2 (PLCG2, K05859); phosphatidylinositol phospholipase C, epsilon (PLCE, K05860); phosphatidylinositol phospholipase C, zeta (PLCZ, K05861); phospholipase C / alpha-toxin (plc, cpa, K16619); phosphatidylinositol phospholipase C, eta (PLCH, K19006). Genes: human PLCG1, PLCD3, PLCD1, PLCD4, PLCB1, PLCB2, PLCB3, PLCB4, PLCG2, PLCE1, PLCZ1, PLCH1, PLCH2; budding yeast PLC1; Arabidopsis NPC1, NPC2, NPC4, NPC5, NPC6, AT2G40116, PLC2, PLC9, PLC8, AT3G55940, PLC1, PLC5, PLC4.
Inositol 1-phosphate => myo-Inositol. Reaction R01185: Inositol 1-phosphate + H2O <=> myo-Inositol + Orthophosphate [EC 3.1.3.25]. Catalysed by myo-inositol-1(or 4)-monophosphatase (IMPA, suhB, K01092); inositol-phosphate phosphatase / L-galactose 1-phosphate phosphatase (VTC4, K10047); inositol-phosphate phosphatase / L-galactose 1-phosphate phosphatase / histidinol-phosphatase (IMPL2, K18649). Genes: human IMPA1, IMPA2; budding yeast INM2, INM1; Arabidopsis IMPL1, VTC4, IMPL2; E. coli suhB.
myo-Inositol <=> 2,4,6/3,5-Pentahydroxycyclohexanone. Reaction R01183: myo-Inositol + NAD+ <=> 2,4,6/3,5-Pentahydroxycyclohexanone + NADH + H+ [EC 1.1.1.18]. Catalysed by myo-inositol 2-dehydrogenase / D-chiro-inositol 1-dehydrogenase (iolG, K00010).
2,4,6/3,5-Pentahydroxycyclohexanone <=> 3D-3,5/4-Trihydroxycyclohexane-1,2-dione. Reaction R02782: 2,4,6/3,5-Pentahydroxycyclohexanone <=> 3D-3,5/4-Trihydroxycyclohexane-1,2-dione + H2O [EC 4.2.1.44]. Catalysed by inosose dehydratase (iolE, K03335).
3D-3,5/4-Trihydroxycyclohexane-1,2-dione => 5-Deoxy-D-glucuronate. Reaction R08603: 3D-3,5/4-Trihydroxycyclohexane-1,2-dione + H2O <=> 5-Deoxy-D-glucuronate [EC 3.7.1.22]. Catalysed by 3D-(3,5/4)-trihydroxycyclohexane-1,2-dione acylhydrolase (decyclizing) (iolD, K03336).
Reaction R08503: 5-Deoxy-D-glucuronate <=> 2-Deoxy-5-keto-D-gluconic acid [EC 5.3.1.30]. Catalysed by 5-deoxy-glucuronate isomerase (iolB, K03337).
2-Deoxy-5-keto-D-gluconic acid => 2-Deoxy-5-keto-D-gluconic acid 6-phosphate. Reaction R05661: 2-Deoxy-5-keto-D-gluconic acid + ATP <=> 2-Deoxy-5-keto-D-gluconic acid 6-phosphate + ADP [EC 2.7.1.92]. Catalysed by 5-dehydro-2-deoxygluconokinase (iolC, K03338).
2-Deoxy-5-keto-D-gluconic acid 6-phosphate => Glycerone phosphate + 3-Oxopropanoate. Reaction R05378: 2-Deoxy-5-keto-D-gluconic acid 6-phosphate <=> 3-Oxopropanoate + Glycerone phosphate [EC 4.1.2.29]. Catalysed by 6-phospho-5-dehydro-2-deoxy-D-gluconate aldolase (iolJ, K03339).
3-Oxopropanoate => Acetyl-CoA. Reaction R00705: 3-Oxopropanoate + CoA + NAD+ <=> Acetyl-CoA + CO2 + NADH + H+ [EC 1.2.1.18, 1.2.1.27]. Catalysed by malonate-semialdehyde dehydrogenase (acetylating) / methylmalonate-semialdehyde dehydrogenase (mmsA, iolA, K00140). Genes: human ALDH6A1; Arabidopsis ALDH6B2.
3-Oxopropanoate => Acetyl-CoA. Reaction R00706: 3-Oxopropanoate + CoA + NADP+ <=> Acetyl-CoA + CO2 + NADPH + H+ [EC 1.2.1.18]. Catalysed by malonate-semialdehyde dehydrogenase (acetylating) / methylmalonate-semialdehyde dehydrogenase (mmsA, iolA, K00140). Genes: human ALDH6A1; Arabidopsis ALDH6B2.
Glycerone phosphate => D-Glyceraldehyde 3-phosphate. Reaction R01015: D-Glyceraldehyde 3-phosphate <=> Glycerone phosphate [EC 5.3.1.1]. Catalysed by triosephosphate isomerase (TIM) (TPI, tpiA, K01803). Genes: human TPI1; budding yeast TPI1; Arabidopsis TIM, TPI; E. coli tpiA.
2,4,6/3,5-Pentahydroxycyclohexanone => 3-Dehydro-scyllo-inosose. Reaction R11770: 2,4,6/3,5-Pentahydroxycyclohexanone + NAD+ <=> 3-Dehydro-scyllo-inosose + NADH + H+ [EC 1.1.1.-]. Catalysed by scyllo-inosose 3-dehydrogenase (iolM, K22231).
3-Dehydro-scyllo-inosose => 5-Dehydro-L-gluconate. Reaction R11771: 3-Dehydro-scyllo-inosose + H2O <=> 5-Dehydro-L-gluconate [EC 3.7.1.-]. Catalysed by 3-dehydro-scyllo-inosose hydrolase (iolN, K22232).
Reaction R11772: 5-Dehydro-L-gluconate <=> D-Tagaturonate [EC 5.1.-.-]. Catalysed by 5-keto-L-gluconate epimerase (iolO, K22233).
myo-Inositol => D-Glucuronate. Reaction R01184: myo-Inositol + Oxygen <=> D-Glucuronate + H2O [EC 1.13.99.1]. Catalysed by inositol oxygenase (MIOX, K00469). Genes: human MIOX; Arabidopsis MIOX1, MIOX2, MIOX4, MIOX5.
myo-Inositol => D-Bornesitol. Reaction R01188: S-Adenosyl-L-methionine + myo-Inositol <=> S-Adenosyl-L-homocysteine + D-Bornesitol [EC 2.1.1.40]. Enzyme: inositol 1-methyltransferase.
myo-Inositol => L-Bornesitol. Reaction R01189: S-Adenosyl-L-methionine + myo-Inositol <=> S-Adenosyl-L-homocysteine + L-Bornesitol [EC 2.1.1.39]. Enzyme: inositol 3-methyltransferase.
myo-Inositol => 1-Phosphatidyl-D-myo-inositol. Reaction R01802: CDP-diacylglycerol + myo-Inositol <=> CMP + 1-Phosphatidyl-D-myo-inositol [EC 2.7.8.11]. Catalysed by CDP-diacylglycerol--inositol 3-phosphatidyltransferase (CDIPT, K00999). Genes: human CDIPT; budding yeast PIS1; Arabidopsis PIS1, PIS2.
1-Phosphatidyl-D-myo-inositol => 1-Phosphatidyl-1D-myo-inositol 3-phosphate. Reaction R03362: ATP + 1-Phosphatidyl-D-myo-inositol <=> ADP + 1-Phosphatidyl-1D-myo-inositol 3-phosphate [EC 2.7.1.137, 2.7.1.154]. Catalysed by phosphatidylinositol 3-kinase (PIK3C3, VPS34, K00914); phosphatidylinositol-4-phosphate 3-kinase (PIK3C2, K00923). Genes: human PIK3C3, PIK3C2A, PIK3C2B, PIK3C2G; budding yeast VPS34; Arabidopsis VPS34.
1-Phosphatidyl-1D-myo-inositol 3-phosphate => 1-Phosphatidyl-D-myo-inositol. Reaction R03363: 1-Phosphatidyl-1D-myo-inositol 3-phosphate + H2O <=> 1-Phosphatidyl-D-myo-inositol + Orthophosphate [EC 3.1.3.64, 3.1.3.67]. Catalysed by myotubularin (MTM1, K01108); phosphatidylinositol-3,4,5-trisphosphate 3-phosphatase and dual-specificity protein phosphatase PTEN (PTEN, K01110). Genes: human MTM1, PTEN; budding yeast TEP1; Arabidopsis PEN2, PEN3, PTEN1.
1-Phosphatidyl-1D-myo-inositol 3-phosphate => Phosphatidylinositol-3,4,5-trisphosphate. Reaction R04504: 1-Phosphatidyl-1D-myo-inositol 3-phosphate + 2 ATP <=> Phosphatidylinositol-3,4,5-trisphosphate + 2 ADP.
Phosphatidylinositol-3,4,5-trisphosphate => 1-Phosphatidyl-D-myo-inositol 4,5-bisphosphate. Reaction R04513: Phosphatidylinositol-3,4,5-trisphosphate + H2O <=> 1-Phosphatidyl-D-myo-inositol 4,5-bisphosphate + Orthophosphate [EC 3.1.3.67]. Catalysed by phosphatidylinositol-3,4,5-trisphosphate 3-phosphatase and dual-specificity protein phosphatase PTEN (PTEN, K01110). Genes: human PTEN; budding yeast TEP1; Arabidopsis PEN2, PEN3, PTEN1.
1-Phosphatidyl-D-myo-inositol 4,5-bisphosphate => 1-Phosphatidyl-1D-myo-inositol 4-phosphate. Reaction R04404: 1-Phosphatidyl-D-myo-inositol 4,5-bisphosphate + H2O <=> 1-Phosphatidyl-1D-myo-inositol 4-phosphate + Orthophosphate [EC 3.1.3.36]. Catalysed by inositol polyphosphate 5-phosphatase INPP5B/F (INPP5B_F, K01099); inositol polyphosphate 5-phosphatase INPP5E (INPP5E, K20278); synaptojanin (SYNJ, K20279). Genes: human INPP5B, OCRL, INPP5E, SYNJ1, SYNJ2; budding yeast INP51, INP52, INP53.
1-Phosphatidyl-1D-myo-inositol 4-phosphate => 1-Phosphatidyl-1D-myo-inositol 3,4-bisphosphate. Reaction R05795: ATP + 1-Phosphatidyl-1D-myo-inositol 4-phosphate <=> ADP + 1-Phosphatidyl-1D-myo-inositol 3,4-bisphosphate [EC 2.7.1.154]. Catalysed by phosphatidylinositol-4-phosphate 3-kinase (PIK3C2, K00923). Genes: human PIK3C2A, PIK3C2B, PIK3C2G.
1-Phosphatidyl-1D-myo-inositol 3,4-bisphosphate => 1-Phosphatidyl-1D-myo-inositol 3-phosphate. Reaction R07299: 1-Phosphatidyl-1D-myo-inositol 3,4-bisphosphate + H2O <=> 1-Phosphatidyl-1D-myo-inositol 3-phosphate + Orthophosphate [EC 3.1.3.66]. Catalysed by inositol polyphosphate-4-phosphatase (INPP4, K01109). Genes: human INPP4A, INPP4B.
1-Phosphatidyl-1D-myo-inositol 3-phosphate => 1-Phosphatidyl-1D-myo-inositol 3,5-bisphosphate. Reaction R05802: ATP + 1-Phosphatidyl-1D-myo-inositol 3-phosphate <=> ADP + 1-Phosphatidyl-1D-myo-inositol 3,5-bisphosphate [EC 2.7.1.150]. Catalysed by 1-phosphatidylinositol-3-phosphate 5-kinase (PIKFYVE, FAB1, K00921). Genes: human PIKFYVE; budding yeast FAB1; Arabidopsis FAB1D, FAB1C, FAB1B, FAB1A.
1-Phosphatidyl-1D-myo-inositol 3,5-bisphosphate => 1-Phosphatidyl-1D-myo-inositol 5-phosphate. Reaction R10928: 1-Phosphatidyl-1D-myo-inositol 3,5-bisphosphate + H2O <=> 1-Phosphatidyl-1D-myo-inositol 5-phosphate + Orthophosphate [EC 3.1.3.95]. Catalysed by myotubularin (MTM1, K01108); myotubularin-related protein 1/2 (MTMR1_2, K18081); myotubularin-related protein 3/4 (MTMR3_4, ZFYVE10_11, K18082); myotubularin-related protein 6/7/8 (MTMR6_7_8, K18083); myotubularin-related protein 14 (MTMR14, K18086). Genes: human MTM1, MTMR1, MTMR2, MTMR3, MTMR4, MTMR8, MTMR6, MTMR7, MTMR14; budding yeast YMR1; Arabidopsis MTM1, MTM2.
1-Phosphatidyl-1D-myo-inositol 5-phosphate => 1-Phosphatidyl-D-myo-inositol 4,5-bisphosphate. Reaction R05803: ATP + 1-Phosphatidyl-1D-myo-inositol 5-phosphate <=> ADP + 1-Phosphatidyl-D-myo-inositol 4,5-bisphosphate [EC 2.7.1.149]. Catalysed by 1-phosphatidylinositol-5-phosphate 4-kinase (PIP4K2, K00920). Genes: human PIP4K2A, PIP4K2C, PIP4K2B.
1-Phosphatidyl-D-myo-inositol 4,5-bisphosphate => Phosphatidylinositol-3,4,5-trisphosphate. Reaction R04545: ATP + 1-Phosphatidyl-D-myo-inositol 4,5-bisphosphate <=> ADP + Phosphatidylinositol-3,4,5-trisphosphate [EC 2.7.1.153]. Catalysed by phosphatidylinositol-4,5-bisphosphate 3-kinase catalytic subunit alpha/beta/delta (PIK3CA_B_D, K00922); phosphatidylinositol-4,5-bisphosphate 3-kinase catalytic subunit gamma (PIK3CG, K21289). Genes: human PIK3CA, PIK3CB, PIK3CD, PIK3CG.
Phosphatidylinositol-3,4,5-trisphosphate => 1-Phosphatidyl-1D-myo-inositol 3,4-bisphosphate. Reaction R09827: Phosphatidylinositol-3,4,5-trisphosphate + H2O <=> 1-Phosphatidyl-1D-myo-inositol 3,4-bisphosphate + Orthophosphate [EC 3.1.3.36, 3.1.3.86]. Catalysed by inositol polyphosphate 5-phosphatase INPP5B/F (INPP5B_F, K01099); phosphatidylinositol-3,4,5-trisphosphate 5-phosphatase 1 (SHIP1, INPP5D, K03084); phosphatidylinositol-3,4,5-trisphosphate 5-phosphatase 2 (SHIP2, INPPL1, K15909); inositol polyphosphate 5-phosphatase INPP5E (INPP5E, K20278); synaptojanin (SYNJ, K20279). Genes: human INPP5B, OCRL, INPP5E, SYNJ1, SYNJ2, INPP5D, INPPL1; budding yeast INP51, INP52, INP53.
1-Phosphatidyl-1D-myo-inositol 3,5-bisphosphate => 1-Phosphatidyl-1D-myo-inositol 3-phosphate. Reaction R12124: 1-Phosphatidyl-1D-myo-inositol 3,5-bisphosphate + H2O <=> 1-Phosphatidyl-1D-myo-inositol 3-phosphate + Orthophosphate [EC 3.1.3.-]. Catalysed by phosphatidylinositol 3,5-bisphosphate 5-phosphatase (FIG4, K22913). Genes: human FIG4; budding yeast FIG4; Arabidopsis AT1G17340, ATSAC1, AT3G14205, AT3G43220, AT5G20840.
1-Phosphatidyl-1D-myo-inositol 4-phosphate => 1-Phosphatidyl-D-myo-inositol. Reaction R11680: 1-Phosphatidyl-1D-myo-inositol 4-phosphate + H2O <=> 1-Phosphatidyl-D-myo-inositol + Orthophosphate [EC 3.1.3.-]. Catalysed by phosphatidylinositol 4-phosphatase (SAC1, SACM1L, K21797); phosphatidylinositol 4-phosphatase (SAC2, INPP5F, K21798). Genes: human SACM1L, INPP5F; budding yeast SAC1; Arabidopsis RHD4, SAC8, ATSAC1B.
myo-Inositol => 1D-myo-Inositol 3-phosphate. Reaction R07279: ATP + myo-Inositol <=> ADP + 1D-myo-Inositol 3-phosphate [EC 2.7.1.64]. Catalysed by 1D-myo-inositol 3-kinase (MIK, K19517). Genes: Arabidopsis Mik.
1D-myo-Inositol 3-phosphate => CDP-1L-myo-inositol. Reaction R09669: CTP + 1D-myo-Inositol 3-phosphate <=> Diphosphate + CDP-1L-myo-inositol [EC 2.7.7.74]. Catalysed by 1L-myo-inositol 1-phosphate cytidylyltransferase (ipct, K07281); 1L-myo-inositol 1-phosphate cytidylyltransferase / CDP-L-myo-inositol myo-inositolphosphotransferase (K23992).
CDP-1L-myo-inositol + 1D-myo-Inositol 3-phosphate => Bis(1L-myo-inositol)-3,1'-phosphate 1-phosphate. Reaction R09670: CDP-1L-myo-inositol + 1D-myo-Inositol 3-phosphate <=> CMP + Bis(1L-myo-inositol)-3,1'-phosphate 1-phosphate [EC 2.7.8.34]. Catalysed by CDP-L-myo-inositol myo-inositolphosphotransferase (dipps, K07291); 1L-myo-inositol 1-phosphate cytidylyltransferase / CDP-L-myo-inositol myo-inositolphosphotransferase (K23992).
1D-myo-Inositol 3-phosphate => 1-Phosphatidyl-1D-myo-inositol 3-phosphate. Reaction R13328: 1D-myo-Inositol 3-phosphate + CDP-diacylglycerol <=> 1-Phosphatidyl-1D-myo-inositol 3-phosphate + CMP [EC 2.7.8.-]. Catalysed by phosphatidylinositol phosphate synthase (pgsA, K27681).
D-myo-Inositol 1,4,5-trisphosphate => 1D-myo-Inositol 1,4-bisphosphate. Reaction R03394: D-myo-Inositol 1,4,5-trisphosphate + H2O <=> 1D-myo-Inositol 1,4-bisphosphate + Orthophosphate [EC 3.1.3.56]. Catalysed by inositol polyphosphate 5-phosphatase INPP5A (INPP5A, K01106); type I inositol polyphosphate 5-phosphatase IP5P1/2 (IP5P1_2, K24221); inositol polyphosphate 5-phosphatase INPP5J/K (INPP5J_K, K24222). Genes: human INPP5J, INPP5A, INPP5K; Arabidopsis IP5PI, IP5PII.
1D-myo-Inositol 1,4-bisphosphate => myo-Inositol 4-phosphate. Reaction R03393: 1D-myo-Inositol 1,4-bisphosphate + H2O <=> myo-Inositol 4-phosphate + Orthophosphate [EC 3.1.3.57]. Catalysed by inositol polyphosphate 1-phosphatase (INPP1, K01107); 3'(2'), 5'-bisphosphate nucleotidase / inositol polyphosphate 1-phosphatase (SAL, K15422). Genes: human INPP1; Arabidopsis AT5G09290, SAL1, AT5G63990, SAL2.
myo-Inositol 4-phosphate => myo-Inositol. Reaction R01186: myo-Inositol 4-phosphate + H2O <=> myo-Inositol + Orthophosphate [EC 3.1.3.25]. Catalysed by myo-inositol-1(or 4)-monophosphatase (IMPA, suhB, K01092); inositol-phosphate phosphatase / L-galactose 1-phosphate phosphatase (VTC4, K10047); inositol-phosphate phosphatase / L-galactose 1-phosphate phosphatase / histidinol-phosphatase (IMPL2, K18649). Genes: human IMPA1, IMPA2; budding yeast INM2, INM1; Arabidopsis IMPL1, VTC4, IMPL2; E. coli suhB.
D-myo-Inositol 1,4,5-trisphosphate => 1D-myo-Inositol 1,4,5,6-tetrakisphosphate. Reaction R05800: ATP + D-myo-Inositol 1,4,5-trisphosphate <=> ADP + 1D-myo-Inositol 1,4,5,6-tetrakisphosphate [EC 2.7.1.151]. Catalysed by inositol-polyphosphate multikinase (IPMK, IPK2, K00915). Genes: human IPMK; budding yeast ARG82; Arabidopsis IPK2a, IPK2BETA.
1D-myo-Inositol 1,4,5,6-tetrakisphosphate => 1D-myo-Inositol 1,3,4,5,6-pentakisphosphate. Reaction R05801: ATP + 1D-myo-Inositol 1,4,5,6-tetrakisphosphate <=> ADP + 1D-myo-Inositol 1,3,4,5,6-pentakisphosphate [EC 2.7.1.151]. Catalysed by inositol-polyphosphate multikinase (IPMK, IPK2, K00915). Genes: human IPMK; budding yeast ARG82; Arabidopsis IPK2a, IPK2BETA.
1D-myo-Inositol 1,3,4,5-tetrakisphosphate => D-myo-Inositol 1,4,5-trisphosphate. Reaction R03434: 1D-myo-Inositol 1,3,4,5-tetrakisphosphate + H2O <=> D-myo-Inositol 1,4,5-trisphosphate + Orthophosphate [EC 3.1.3.62]. Catalysed by multiple inositol-polyphosphate phosphatase / 2,3-bisphosphoglycerate 3-phosphatase (MINPP1, K03103). Genes: human MINPP1; Arabidopsis AT1G09870.
1D-myo-Inositol 1,3,4-trisphosphate => 1D-myo-Inositol 1,3,4,5-tetrakisphosphate. Reaction R03428: ATP + 1D-myo-Inositol 1,3,4-trisphosphate <=> ADP + 1D-myo-Inositol 1,3,4,5-tetrakisphosphate [EC 2.7.1.159]. Catalysed by inositol-1,3,4-trisphosphate 5/6-kinase / inositol-tetrakisphosphate 1-kinase (ITPK1, K00913); inositol-1,3,4-trisphosphate 5/6-kinase (ITPK4, K01765). Genes: human ITPK1; Arabidopsis AT4G08170, AT4G33770, ITPK1, ITPK4.
Phytic acid => D-myo-Inositol 1,2,4,5,6-pentakisphosphate. Reaction R03371: Phytic acid + H2O <=> D-myo-Inositol 1,2,4,5,6-pentakisphosphate + Orthophosphate [EC 3.1.3.62, 3.1.3.8]. Catalysed by 3-phytase (K01083).
Phytic acid => Inositol 1,2,3,5,6-pentakisphosphate. Reaction R03372: Phytic acid + H2O <=> Inositol 1,2,3,5,6-pentakisphosphate + Orthophosphate [EC 3.1.3.26]. Catalysed by 4-phytase / acid phosphatase (appA, K01093). Genes: E. coli appA.
Phytic acid => 1-Diphosinositol pentakisphosphate. Reaction R05799: ATP + Phytic acid <=> ADP + 1-Diphosinositol pentakisphosphate [EC 2.7.4.24]. Catalysed by inositol-hexakisphosphate/diphosphoinositol-pentakisphosphate 1-kinase (PPIP5K, VIP, K13024). Genes: human PPIP5K2, PPIP5K1; budding yeast VIP1; Arabidopsis AT3G01310, AT5G15070.
1-Diphosinositol pentakisphosphate => 1D-myo-Inositol 1,5-bis(diphosphate) 2,3,4,6-tetrakisphosphate. Reaction R10548: ATP + 1-Diphosinositol pentakisphosphate <=> ADP + 1D-myo-Inositol 1,5-bis(diphosphate) 2,3,4,6-tetrakisphosphate [EC 2.7.4.21]. Catalysed by inositol-hexakisphosphate 5-kinase (IP6K, IHPK, K07756). Genes: human IP6K3, IP6K2, IP6K1; budding yeast KCS1.
Phytic acid => 5-PP-InsP5. Reaction R09087: ATP + Phytic acid <=> ADP + 5-PP-InsP5 [EC 2.7.4.21]. Catalysed by inositol-hexakisphosphate 5-kinase (IP6K, IHPK, K07756). Genes: human IP6K3, IP6K2, IP6K1; budding yeast KCS1.
5-PP-InsP5 => 1D-myo-Inositol 1,5-bis(diphosphate) 2,3,4,6-tetrakisphosphate. Reaction R08964: ATP + 5-PP-InsP5 <=> ADP + 1D-myo-Inositol 1,5-bis(diphosphate) 2,3,4,6-tetrakisphosphate [EC 2.7.4.24]. Catalysed by inositol-hexakisphosphate/diphosphoinositol-pentakisphosphate 1-kinase (PPIP5K, VIP, K13024). Genes: human PPIP5K2, PPIP5K1; budding yeast VIP1; Arabidopsis AT3G01310, AT5G15070.
D-myo-Inositol 1,3-bisphosphate => Inositol 1-phosphate. Reaction R03330: D-myo-Inositol 1,3-bisphosphate + H2O <=> Inositol 1-phosphate + Orthophosphate [EC 3.1.3.64]. Catalysed by myotubularin (MTM1, K01108). Genes: human MTM1.
1D-myo-Inositol 3,4,5,6-tetrakisphosphate <=> 1D-myo-Inositol 1,3,4,5,6-pentakisphosphate. Reaction R03479: ATP + 1D-myo-Inositol 3,4,5,6-tetrakisphosphate <=> ADP + 1D-myo-Inositol 1,3,4,5,6-pentakisphosphate [EC 2.7.1.134]. Catalysed by inositol-1,3,4-trisphosphate 5/6-kinase / inositol-tetrakisphosphate 1-kinase (ITPK1, K00913). Genes: human ITPK1; Arabidopsis AT4G08170, AT4G33770, ITPK1.
Reaction R07324: D-Glucose 6-phosphate <=> 1D-myo-Inositol 3-phosphate [EC 5.5.1.4]. Catalysed by myo-inositol-1-phosphate synthase (INO1, ISYNA1, K01858). Genes: human ISYNA1; budding yeast INO1; Arabidopsis MIPS2, MIPS1, MIPS3.
1D-chiro-Inositol <=> 1-Keto-D-chiro-inositol. Reaction R09951: 1D-chiro-Inositol + NAD+ <=> 1-Keto-D-chiro-inositol + NADH + H+ [EC 1.1.1.369]. Catalysed by myo-inositol 2-dehydrogenase / D-chiro-inositol 1-dehydrogenase (iolG, K00010).
Reaction R09952: 1-Keto-D-chiro-inositol <=> 2,4,6/3,5-Pentahydroxycyclohexanone [EC 5.3.99.11]. Catalysed by 2-keto-myo-inositol isomerase (iolI, K06606).
scyllo-Inositol <=> 2,4,6/3,5-Pentahydroxycyclohexanone. Reaction R09953: scyllo-Inositol + NAD+ <=> 2,4,6/3,5-Pentahydroxycyclohexanone + NADH + H+ [EC 1.1.1.370]. Catalysed by scyllo-inositol 2-dehydrogenase (NAD+) (iolX, K16043).
scyllo-Inositol <=> 2,4,6/3,5-Pentahydroxycyclohexanone. Reaction R09954: scyllo-Inositol + NADP+ <=> 2,4,6/3,5-Pentahydroxycyclohexanone + NADPH + H+ [EC 1.1.1.371, 1.1.1.-]. Catalysed by scyllo-inositol 2-dehydrogenase (NADP+) (iolW, K16044); scyllo-inositol 2-dehydrogenase (NADP+) (iolU, K22230).

Other orthologs on the map:
phosphatidylinositol-3-phosphatase (sapM, K21302) [EC 3.1.3.64]

Other compounds on the map:
1,2-Diacyl-sn-glycerol (C00641)

Modules:
Inositol phosphate metabolism, PI=> PIP2 => Ins(1,4,5)P3 => Ins(1,3,4,5)P4 (M00130)
Inositol phosphate metabolism, Ins(1,3,4,5)P4 => Ins(1,3,4)P3 => myo-inositol (M00131)
Inositol phosphate metabolism, Ins(1,3,4)P3 => phytate (M00132)
UDP-GlcA biosynthesis, myo-inositol => GlcA => UDP-GlcA (M00994)

Related pathways:
Glycolysis / Gluconeogenesis (map00010)
Citrate cycle (TCA cycle) (map00020)
Pentose and glucuronate interconversions (map00040)
Glycerophospholipid metabolism (map00564)

Cross-references:
GO: 0006020

References:
Yoshida K et al. The fifth gene of the iol operon of Bacillus subtilis, iolE, encodes 2-keto-myo-inositol dehydratase. Microbiology 150:571-80 (2004) doi:10.1099/mic.0.26768-0
Yoshida K et al. myo-Inositol catabolism in Bacillus subtilis. J Biol Chem 283:10415-24 (2008) doi:10.1074/jbc.M708043200
PubMed ids linked to this entry: 14993306, 18310071
